An enzyme

The enzyme described above: Transferred to 4.2.3.9
EC 4.1.99.7
Class: Lyases > Carbon-carbon lyases > Other carbon-carbon lyases

Comment:
- Transferred entry: aristolochene synthase. Now EC 4.2.3.9, aristolochene synthase

History:
- EC 4.1.99.7 created 1992 as EC 2.5.1.40, transferred 1999 to EC 4.1.99.7, deleted 2000
